Relations of Homo sapiens squalene in HumanCyc, through Pathway Commons
The pairs below are inferred automatically from reactions and complexes. Any citations are for those, not for the pair itself.

squalene is produced from 2-trans,6-trans-farnesyl diphosphate(3-) [PMID 1318747].